Pathway figure: Spotlight on Givosiran as a Treatment Option for Adults with Acute Hepatic Porphyria: Design, Development, and Place in Therapy
Paper: Spotlight on Givosiran as a Treatment Option for Adults with Acute Hepatic Porphyria: Design, Development, and Place in Therapy. Chaudry Nasir Majeed, et al. Drug Des Devel Ther. 2022;16:1827-1845. PMC9208469, F1

Caption: The pathway of heme synthesis, showing pathway intermediates and end-product regulation by heme. The eight steps of heme synthesis (left column) are shown with the enzyme (middle column) that catalyzes each step. The enzymes in bold type are the clinically most prevalent porphyrias. From The New England Journal of Medicine, Bissell DM, Anderson KE, Bonkovsky HL, Porphyria, 377(9), 862–872. Copyright © (2017) Massachusetts Medical Society. Reprinted with permission from Massachusetts Medical Society.
